Regulon: UxuR regulon
Organism: Tolumonas auensis DSM 9187
Source: RegPrecise 3
Regulator type: Transcription factor
Regulation mode: repressor
Size: 10 genes in 4 operons
Method: comparative genomics reconstruction; positions are relative to the first gene's start codon
Biological process: Glucuronate utilization
Effector: Glucuronate
Regulator family: GntR/Others
Regulator locus tag: Tola_2887
Regulog: UxuR - Psychromonadaceae/Aeromonadales

Regulated operons:
Operon uxaC-uxaB-uxaA-ygjV
  Site: TAATTGGTATAACACATT at -103 (score 4.6)
  uxaC (Tola_3025): Uronate isomerase (EC 5.3.1.12)
  uxaB (Tola_3026): Altronate oxidoreductase
  uxaA (Tola_3027): Altronate dehydratase
  ygjV (Tola_3028): Conserved hypothetical protein
Operon uxuA-uxuB-uxaC
  Sites: CTGCTGGTCAACCAATTG at -244 (score 4.3); ATATTGGTCGACCAGTTG at -77 (score 5.1)
  uxuA (Tola_2884): Mannonate dehydratase (EC 4.2.1.8)
  uxuB (Tola_2883): D-mannonate oxidoreductase (EC 1.1.1.57)
  uxaC (Tola_2882): Uronate isomerase (EC 5.3.1.12)
Operon uxuR
  Site: TTTTTGGTTGACCAATTC at -66 (score 5.4)
  uxuR (Tola_2887): D-glucuronate repressor, GntR family
Operon lfaT-lfaA
  Sites: CAACTGGTCGACCAATAT at -226 (score 4.9); CAATTGGTTGACCAGCAG at -59 (score 4.4)
  lfaT (Tola_2885): putative hexuronate transporter, MFS family
  lfaA (Tola_2886): Alpha-glucosidase (EC 3.2.1.20)
